MNXR142453: Plastoquinol:oxidized-plastocyanin oxidoreductase

Reaction: 2 H(+) + Plastoquinone-1 + 2 a reduced plastocyanin = plastoquinol-1 + 2 an oxidized plastocyanin
Mass and charge balanced.
Compounds:
- H(+) (MNXM1; mnx:PROTON), H, charge 1, SMILES [H+]
- Plastoquinone-1 (MNXM723084; chebi:80663), C13H16O2, charge 0, SMILES CC(C)=CCC1=CC(=O)C(C)=C(C)C1=O
- a reduced plastocyanin (MNXM9034; metacycM:Plastocyanin-Reduced), Cu*8, charge 1, SMILES [*][*][Cu+]([*][*])([*][*])[*][*]
- plastoquinol-1 (MNXM77048; chebi:16323), C13H18O2, charge 0, SMILES CC(C)=CCC1=C(O)C(C)=C(C)C(O)=C1
- an oxidized plastocyanin (MNXM8977; metacycM:Oxidized-Plastocyanins), Cu*8, charge 2, SMILES [*][*][Cu+2]([*][*])([*][*])[*][*]
EC numbers: 1.10.9.1 (Transferred entry: 7.1.1.6); 1.10.99.1 (Transferred entry: 7.1.1.6)

The same reaction in each source database:
- ModelSEED rxn06495 (Plastoquinol:oxidized-plastocyanin oxidoreductase): Plastoquinol-1 + 2 Oxidized plastocyanin = 2 H+ + Plastoquinone + 2 Reduced plastocyanin
- ModelSEED rxn11995 (plastoquinol:oxidized-plastocyanin oxidoreductase; R03817): Plastoquinol-1 + 2 Oxidized plastocyanin = 2 H+ + 2 Reduced plastocyanin + Plastoquinone-1
- ModelSEED rxn39426 (plastoquinol:oxidized-plastocyanin oxidoreductase): 2 Oxidized plastocyanin + Plastoquinol = 2 H+ + Plastoquinone + 2 Reduced plastocyanin
